Text mining of the figure suggests these Homo sapiens genes: CBS, SQOR, ETHE1, CTH, SUOX, MPST, CAT, TST
Text mining of the figure suggests these Mus musculus genes: Cbs, Sqor, hs, Ethe1, Cth, Suox, Mpst, Cat, Tst

Caption: The metabolism of hydrogen sulfide. Hydrogen sulfide (H2S) is formed from cysteine by cystathionine β‐synthase (CBS) or by cystathionine‐γ‐lyase (CTH), or after transamination via cysteine aminotransferase (CAT) and the action of mercaptopyruvate sulfur transferase (MPST). Cysteine is also produced by gut bacteria. Cysteine is oxidized by cysteine dioxygenase (CDO) in the pathway to taurine synthesis. H2S is primarily oxidized by sulfide:quinone oxidoreductase (SQOR) with the electrons transferred to coenzyme Q (CoQ), and with concomitant sulfur transfer to glutathione (GSH) to form glutathione persulfide (GSSH). GSSH is then oxidized to form sulfite by persulfide dioxygenase (SDO, gene ETHE1), which is further oxidized to sulfate by sulfite oxidase (SUOX). GSSH can also be converted to thiosulfate by thiosulfate sulfurtransferase (TST). Accumulating hydrogen sulfide can inhibit respiration at the level of complex IV. Other abbreviations used: CoQ is oxidized coenzyme Q, CoQH2 is reduced coenzyme Q, Cytc is cytochrome c, α‐KG is α‐ketoglutarate, SO32− is sulfite, SO42− is sulfate, SSO32− is thiosulfate. MPST is variably localized in both the mitochondria and cytosol
Paper: Pathogenic variants in SQOR encoding sulfide:quinone oxidoreductase are a potentially treatable cause of Leigh disease. Marisa W. Friederich, et al. J Inherit Metab Dis. 2020 Sep;43(5):1024-1036. PMC7484123, F1
Pathway figure: Metabolism of hydrogen sulfide
